Testosterone: biotransformation pathway (enviPath, EAWAG-BBD)

Testosterone is a naturally occurring steroid. It has a variety of medical applications, including hormone replacement therapy and treatment of osteoporosis ([http://www.ncbi.nlm.nih.gov/pubmed/16841196|Gao et al., 2006]), and is also widely used as a feed additive in concentrated animal feeding operations (CAFOs) ([http://www.ncbi.nlm.nih.gov/pubmed/15843648|Lorenzen et al. 2005]). Sewage treatment effluent, manure spread onto agricultural fields, and pulp and paper effluent can contain high levels of androgens such as testosterone, which have the potential to contaminate freshwater supplies ([http://www.ncbi.nlm.nih.gov/pubmed/15843648|Lorenzen et al. 2005]). A U.S. Geological Survey study found concentrations of testosterone as high as 0.214 micrograms/L in stream water ([http://www.ncbi.nlm.nih.gov/pubmed/11944670|Kolpin et al., 2002]). The EPA reporting level for this steroid, which is classified as an Endocrine Disrupting Compound (EDC), is 0.005 micrograms/L. Several bacterial species can utilize steroids such as testosterone as a sole carbon source, the best-studied being Nocardia restrictus and Comamonas testosteroni. [http://www.ncbi.nlm.nih.gov/pubmed/16151114|Horinouchi et al. (2005)] have documented the degradation pathway used by Comamonas testosteroni strain TA441. The pathway begins with aromatization of the A ring, followed by metacleavage. The product is then cleaved again to produce 2-hydroxyhexa-2,4-dienoate and 9,17-dioxo-1,2,3,4,10,19-hexanorandrostan-5-oate. i The degradation pathway for the latter product is not yet known, although it may be broken down via mechanisms similar to those found in fatty acid metabolism ([http://www.ncbi.nlm.nih.gov/pubmed/15474469|Horinouchi et al., 2004]). The former compound is converted to 4-hydroxy-2-oxohexanoate, which is probably broken down to pyruvate and propanal ([http://www.ncbi.nlm.nih.gov/pubmed/16151114|Horinouchi et al., 2005]).